Relations of Homo sapiens SNORD36B in Comparative Toxicogenomics Database, through Pathway Commons

SNORD36B is affected by paracetamol [PMID 22230336]; sodium fluoride [PMID 26339601].